Equation: anthranilate + NADH + O2 + 3 H(+) = catechol + NH4(+) + CO2 + NAD(+)
Left side:
- anthranilate: CHEBI:16567; formula C7H6NO2, charge -1; SMILES Nc1ccccc1C(=O)[O-]
- NADH [NADH(2−)]: CHEBI:57945; formula C21H27N7O14P2, charge -2; SMILES NC(=O)C1=CN([C@@H]2O[C@H](COP(=O)([O-])OP(=O)([O-])OC[C@H]3O[C@@H](n4cnc5c(N)ncnc54)[C@H](O)[C@@H]3O)[C@@H](O)[C@H]2O)C=CC1
- O2 [dioxygen]: CHEBI:15379; formula O2, charge 0; SMILES O=O
- 3 x H(+) [hydron]: CHEBI:15378; formula H, charge 1; SMILES [H+]
Right side:
- catechol: CHEBI:18135; formula C6H6O2, charge 0; SMILES Oc1ccccc1O
- NH4(+) [ammonium]: CHEBI:28938; formula H4N, charge 1; SMILES [NH4+]
- CO2 [carbon dioxide]: CHEBI:16526; formula CO2, charge 0; SMILES O=C=O
- NAD(+) [NAD(1−)]: CHEBI:57540; formula C21H26N7O14P2, charge -1; SMILES NC(=O)c1ccc[n+]([C@@H]2O[C@H](COP(=O)([O-])OP(=O)([O-])OC[C@H]3O[C@@H](n4cnc5c(N)ncnc54)[C@H](O)[C@@H]3O)[C@@H](O)[C@H]2O)c1
Reaction SMILES (left to right): NC1=C(C(=O)[O-])C=CC=C1.NC(=O)C1=CN([C@@H]2O[C@H](COP(=O)([O-])OP(=O)([O-])OC[C@H]3O[C@@H](N4C=NC5=C4N=CN=C5N)[C@H](O)[C@@H]3O)[C@@H](O)[C@H]2O)C=CC1.O=O.[H+].[H+].[H+]>>OC1=C(O)C=CC=C1.[H][N+]([H])([H])[H].O=C=O.NC(=O)C1=CC=C[N+]([C@@H]2O[C@H](COP(=O)([O-])OP(=O)([O-])OC[C@H]3O[C@@H](N4C=NC5=C4N=CN=C5N)[C@H](O)[C@@H]3O)[C@@H](O)[C@H]2O)=C1
Status: approved, chemically balanced.

Enzymes curated in Swiss-Prot (4 proteins, 2 organisms):
- Acinetobacter baylyi (strain ATCC 33305 / BD413 / ADP1): antA (O85673; experimental; PMID:11114907); antB (O85674; experimental; PMID:11114907)
- Burkholderia cepacia (Pseudomonas cepacia): andAd (Q84BZ2; experimental; PMID:13129960); andAc (Q84BZ3; experimental; PMID:13129960)

Literature: PMID:14209949

Enzyme classification: EC 1.14.12.1, anthranilate 1,2-dioxygenase (deaminating, decarboxylating)
Gene Ontology function: GO:0018618 anthranilate 1,2-dioxygenase (deaminating, decarboxylating) activity
Cross-references: MetaCyc 1.14.12.1-RXN; KEGG R00823
Rhea entry RHEA:11076.
